Category: SLC19 family of vitamin transporters
Organism: Homo sapiens
Source: scConnect, family

Members (3):
1. SLC19A1, SLC19A2, SLC19A3